MNXR97526: Dimethylallyl-diphosphate transport

Reaction: dimethylallyl diphosphate [side 1] = dimethylallyl diphosphate [side 2]
Mass and charge balanced. Transport between compartments.

The same reaction in each source database:
- BiGG DMPPth (Dimethylallyl-diphosphate transport): Dimethylallyl diphosphate [cytosol] = Dimethylallyl diphosphate [chloroplast]
- ModelSEED rxn34362 (dimethylallyl-diphosphate transport; R_DMPPth): DMAPP [outside] = DMAPP [inside]
